Organism: Homo sapiens

Regulation collected from pathway and interaction resources:
MUSK (Muscle, skeletal receptor tyrosine-protein kinase) acts on [this gene product] [HPRD, PhosphoPoint, REACH; PMID 10477765, 9136771, 31549961]
KLHL8 (Kelch-like protein 8) inhibits [this gene product] [SIGNOR, SPIKE; PMID 19158078, 16713569]
BIRC6+RPS27A complex activates [this gene product] [SIGNOR; PMID 34199813]
BIRC6+UBA52 complex activates [this gene product] [SIGNOR; PMID 34199813]
BIRC6+UBB complex activates [this gene product] [SIGNOR; PMID 34199813]
BIRC6+UBC complex activates [this gene product] [SIGNOR; PMID 34199813]
CUL3+RBX1+SKP1 complex inhibits [this gene product] [SIGNOR; PMID 19158078]
RPS27A+UBE2A complex activates [this gene product] [SIGNOR; PMID 34199813]
RPS27A+UBE2B complex activates [this gene product] [SIGNOR; PMID 34199813]
RPS27A+UBE2C complex activates [this gene product] [SIGNOR; PMID 34199813]
RPS27A+UBE2D1 complex activates [this gene product] [SIGNOR; PMID 34199813]
RPS27A+UBE2D2 complex activates [this gene product] [SIGNOR; PMID 34199813]
RPS27A+UBE2D3 complex activates [this gene product] [SIGNOR; PMID 34199813]
RPS27A+UBE2D4 complex activates [this gene product] [SIGNOR; PMID 34199813]
RPS27A+UBE2E1 complex activates [this gene product] [SIGNOR; PMID 34199813]
RPS27A+UBE2E2 complex activates [this gene product] [SIGNOR; PMID 34199813]
RPS27A+UBE2E3 complex activates [this gene product] [SIGNOR; PMID 34199813]
RPS27A+UBE2G1 complex activates [this gene product] [SIGNOR; PMID 34199813]
RPS27A+UBE2G2 complex activates [this gene product] [SIGNOR; PMID 34199813]
RPS27A+UBE2H complex activates [this gene product] [SIGNOR; PMID 34199813]
RPS27A+UBE2I complex activates [this gene product] [SIGNOR; PMID 34199813]
RPS27A+UBE2J1 complex activates [this gene product] [SIGNOR; PMID 34199813]
RPS27A+UBE2J2 complex activates [this gene product] [SIGNOR; PMID 34199813]
RPS27A+UBE2K complex activates [this gene product] [SIGNOR; PMID 34199813]
RPS27A+UBE2L3 complex activates [this gene product] [SIGNOR; PMID 34199813]
RPS27A+UBE2L5 complex activates [this gene product] [SIGNOR; PMID 34199813]
RPS27A+UBE2L6 complex activates [this gene product] [SIGNOR; PMID 34199813]
RPS27A+UBE2M complex activates [this gene product] [SIGNOR; PMID 34199813]
RPS27A+UBE2N complex activates [this gene product] [SIGNOR; PMID 34199813]
RPS27A+UBE2NL complex activates [this gene product] [SIGNOR; PMID 34199813]
RPS27A+UBE2Q1 complex activates [this gene product] [SIGNOR; PMID 34199813]
RPS27A+UBE2Q2 complex activates [this gene product] [SIGNOR; PMID 34199813]
RPS27A+UBE2R2 complex activates [this gene product] [SIGNOR; PMID 34199813]
RPS27A+UBE2S complex activates [this gene product] [SIGNOR; PMID 34199813]
RPS27A+UBE2T complex activates [this gene product] [SIGNOR; PMID 34199813]
RPS27A+UBE2U complex activates [this gene product] [SIGNOR; PMID 34199813]
RPS27A+UBE2V1 complex activates [this gene product] [SIGNOR; PMID 34199813]
RPS27A+UBE2V2 complex activates [this gene product] [SIGNOR; PMID 34199813]
RPS27A+UBE2W complex activates [this gene product] [SIGNOR; PMID 34199813]
RPS27A+UBE2Z complex activates [this gene product] [SIGNOR; PMID 34199813]
UBA52+UBE2A complex activates [this gene product] [SIGNOR; PMID 34199813]
UBA52+UBE2B complex activates [this gene product] [SIGNOR; PMID 34199813]
UBA52+UBE2C complex activates [this gene product] [SIGNOR; PMID 34199813]
UBA52+UBE2D1 complex activates [this gene product] [SIGNOR; PMID 34199813]
UBA52+UBE2D2 complex activates [this gene product] [SIGNOR; PMID 34199813]
UBA52+UBE2D3 complex activates [this gene product] [SIGNOR; PMID 34199813]
UBA52+UBE2D4 complex activates [this gene product] [SIGNOR; PMID 34199813]
UBA52+UBE2E1 complex activates [this gene product] [SIGNOR; PMID 34199813]
UBA52+UBE2E2 complex activates [this gene product] [SIGNOR; PMID 34199813]
UBA52+UBE2E3 complex activates [this gene product] [SIGNOR; PMID 34199813]
UBA52+UBE2G1 complex activates [this gene product] [SIGNOR; PMID 34199813]
UBA52+UBE2G2 complex activates [this gene product] [SIGNOR; PMID 34199813]
UBA52+UBE2H complex activates [this gene product] [SIGNOR; PMID 34199813]
UBA52+UBE2I complex activates [this gene product] [SIGNOR; PMID 34199813]
UBA52+UBE2J1 complex activates [this gene product] [SIGNOR; PMID 34199813]
UBA52+UBE2J2 complex activates [this gene product] [SIGNOR; PMID 34199813]
UBA52+UBE2K complex activates [this gene product] [SIGNOR; PMID 34199813]
UBA52+UBE2L3 complex activates [this gene product] [SIGNOR; PMID 34199813]
UBA52+UBE2L5 complex activates [this gene product] [SIGNOR; PMID 34199813]
UBA52+UBE2L6 complex activates [this gene product] [SIGNOR; PMID 34199813]
UBA52+UBE2M complex activates [this gene product] [SIGNOR; PMID 34199813]
UBA52+UBE2N complex activates [this gene product] [SIGNOR; PMID 34199813]
UBA52+UBE2NL complex activates [this gene product] [SIGNOR; PMID 34199813]
UBA52+UBE2Q1 complex activates [this gene product] [SIGNOR; PMID 34199813]
UBA52+UBE2Q2 complex activates [this gene product] [SIGNOR; PMID 34199813]
UBA52+UBE2R2 complex activates [this gene product] [SIGNOR; PMID 34199813]
UBA52+UBE2S complex activates [this gene product] [SIGNOR; PMID 34199813]
UBA52+UBE2T complex activates [this gene product] [SIGNOR; PMID 34199813]
UBA52+UBE2U complex activates [this gene product] [SIGNOR; PMID 34199813]
UBA52+UBE2V1 complex activates [this gene product] [SIGNOR; PMID 34199813]
UBA52+UBE2V2 complex activates [this gene product] [SIGNOR; PMID 34199813]
UBA52+UBE2W complex activates [this gene product] [SIGNOR; PMID 34199813]
UBA52+UBE2Z complex activates [this gene product] [SIGNOR; PMID 34199813]
UBB+UBE2A complex activates [this gene product] [SIGNOR; PMID 34199813]
UBB+UBE2B complex activates [this gene product] [SIGNOR; PMID 34199813]
UBB+UBE2C complex activates [this gene product] [SIGNOR; PMID 34199813]
UBB+UBE2D1 complex activates [this gene product] [SIGNOR; PMID 34199813]
UBB+UBE2D2 complex activates [this gene product] [SIGNOR; PMID 34199813]
UBB+UBE2D3 complex activates [this gene product] [SIGNOR; PMID 34199813]
UBB+UBE2D4 complex activates [this gene product] [SIGNOR; PMID 34199813]
UBB+UBE2E1 complex activates [this gene product] [SIGNOR; PMID 34199813]
UBB+UBE2E2 complex activates [this gene product] [SIGNOR; PMID 34199813]
UBB+UBE2E3 complex activates [this gene product] [SIGNOR; PMID 34199813]
UBB+UBE2G1 complex activates [this gene product] [SIGNOR; PMID 34199813]
UBB+UBE2G2 complex activates [this gene product] [SIGNOR; PMID 34199813]
UBB+UBE2H complex activates [this gene product] [SIGNOR; PMID 34199813]
UBB+UBE2I complex activates [this gene product] [SIGNOR; PMID 34199813]
UBB+UBE2J1 complex activates [this gene product] [SIGNOR; PMID 34199813]
UBB+UBE2J2 complex activates [this gene product] [SIGNOR; PMID 34199813]
UBB+UBE2K complex activates [this gene product] [SIGNOR; PMID 34199813]
UBB+UBE2L3 complex activates [this gene product] [SIGNOR; PMID 34199813]
UBB+UBE2L5 complex activates [this gene product] [SIGNOR; PMID 34199813]
UBB+UBE2L6 complex activates [this gene product] [SIGNOR; PMID 34199813]
UBB+UBE2M complex activates [this gene product] [SIGNOR; PMID 34199813]
UBB+UBE2N complex activates [this gene product] [SIGNOR; PMID 34199813]
UBB+UBE2NL complex activates [this gene product] [SIGNOR; PMID 34199813]
UBB+UBE2Q1 complex activates [this gene product] [SIGNOR; PMID 34199813]
UBB+UBE2Q2 complex activates [this gene product] [SIGNOR; PMID 34199813]
UBB+UBE2R2 complex activates [this gene product] [SIGNOR; PMID 34199813]
UBB+UBE2S complex activates [this gene product] [SIGNOR; PMID 34199813]
UBB+UBE2T complex activates [this gene product] [SIGNOR; PMID 34199813]
UBB+UBE2U complex activates [this gene product] [SIGNOR; PMID 34199813]
UBB+UBE2V1 complex activates [this gene product] [SIGNOR; PMID 34199813]
UBB+UBE2V2 complex activates [this gene product] [SIGNOR; PMID 34199813]
UBB+UBE2W complex activates [this gene product] [SIGNOR; PMID 34199813]
UBB+UBE2Z complex activates [this gene product] [SIGNOR; PMID 34199813]
UBC+UBE2A complex activates [this gene product] [SIGNOR; PMID 34199813]
UBC+UBE2B complex activates [this gene product] [SIGNOR; PMID 34199813]
UBC+UBE2C complex activates [this gene product] [SIGNOR; PMID 34199813]
UBC+UBE2D1 complex activates [this gene product] [SIGNOR; PMID 34199813]
UBC+UBE2D2 complex activates [this gene product] [SIGNOR; PMID 34199813]
UBC+UBE2D3 complex activates [this gene product] [SIGNOR; PMID 34199813]
UBC+UBE2D4 complex activates [this gene product] [SIGNOR; PMID 34199813]
UBC+UBE2E1 complex activates [this gene product] [SIGNOR; PMID 34199813]
UBC+UBE2E2 complex activates [this gene product] [SIGNOR; PMID 34199813]
UBC+UBE2E3 complex activates [this gene product] [SIGNOR; PMID 34199813]
UBC+UBE2G1 complex activates [this gene product] [SIGNOR; PMID 34199813]
UBC+UBE2G2 complex activates [this gene product] [SIGNOR; PMID 34199813]
UBC+UBE2H complex activates [this gene product] [SIGNOR; PMID 34199813]
UBC+UBE2I complex activates [this gene product] [SIGNOR; PMID 34199813]
UBC+UBE2J1 complex activates [this gene product] [SIGNOR; PMID 34199813]
UBC+UBE2J2 complex activates [this gene product] [SIGNOR; PMID 34199813]
UBC+UBE2K complex activates [this gene product] [SIGNOR; PMID 34199813]
UBC+UBE2L3 complex activates [this gene product] [SIGNOR; PMID 34199813]
UBC+UBE2L5 complex activates [this gene product] [SIGNOR; PMID 34199813]
UBC+UBE2L6 complex activates [this gene product] [SIGNOR; PMID 34199813]
UBC+UBE2M complex activates [this gene product] [SIGNOR; PMID 34199813]
UBC+UBE2N complex activates [this gene product] [SIGNOR; PMID 34199813]
UBC+UBE2NL complex activates [this gene product] [SIGNOR; PMID 34199813]
UBC+UBE2Q1 complex activates [this gene product] [SIGNOR; PMID 34199813]
UBC+UBE2Q2 complex activates [this gene product] [SIGNOR; PMID 34199813]
UBC+UBE2R2 complex activates [this gene product] [SIGNOR; PMID 34199813]
UBC+UBE2S complex activates [this gene product] [SIGNOR; PMID 34199813]
UBC+UBE2T complex activates [this gene product] [SIGNOR; PMID 34199813]
UBC+UBE2U complex activates [this gene product] [SIGNOR; PMID 34199813]
UBC+UBE2V1 complex activates [this gene product] [SIGNOR; PMID 34199813]
UBC+UBE2V2 complex activates [this gene product] [SIGNOR; PMID 34199813]
UBC+UBE2W complex activates [this gene product] [SIGNOR; PMID 34199813]
UBC+UBE2Z complex activates [this gene product] [SIGNOR; PMID 34199813]
Binding partners, no direction known: DAG1 [BioGRID, HPRD; PMID 11342559, 7619516]; GRB2 [HPRD, SPIKE; PMID 9856458, 16189514]

Intercellular roles and location: intracellular, plasma membrane

Target: RAPSN
Identifier: Q13702
Protein name: 43 kDa receptor-associated protein of the synapse